One subsystem of iSbBS512_1146, a genome-scale metabolic model of Shigella boydii CDC 3083-94: 18 reactions and 4 genes.

- 3-Phospho-D-glycerate [extracellular space] <=> 3-Phospho-D-glycerate [periplasm]. 3 Phospho D glycerate transport via diffusion extracellular to periplasm, encoded by phoE or ompN or ompC.
- Isocitrate [extracellular space] <=> Isocitrate [periplasm]. Citrate transport via diffusion extracellular to periplasm, encoded by phoE or ompN or ompC.
- L Cystine [extracellular space] <=> L Cystine [periplasm]. L cystine transport via diffusion extracellular to periplasm, encoded by phoE or ompN or ompC.
- Cis-Aconitate [extracellular space] <=> Cis-Aconitate [periplasm]. Cisaconitat transport via diffusion extracellular to periplasm, encoded by phoE or ompN or ompC.
- Aminoimidazole-riboside [extracellular space] <=> Aminoimidazole-riboside [periplasm]. Aminoimidazole riboside transport via diffusion extracellular to periplasm, encoded by phoE or ompN or ompC.
- Deoxyribose [extracellular space] <=> Deoxyribose [periplasm]. Deoxyribose transport via diffusion extracellular to periplasm, encoded by phoE or ompN or ompC.
- Oxaloacetate [extracellular space] <=> Oxaloacetate [periplasm]. Oxaloacetate transport via diffusion extracellular to periplasm (EC 5.3.2.2), encoded by ompN or phoE or ompC.
- Tetrathionate [extracellular space] <=> Tetrathionate [periplasm]. Tetrathionate transport via diffusion extracellular to periplasm, encoded by phoE or ompN or ompC.
- Salmochelin-SX [extracellular space] <=> Salmochelin-SX [periplasm]. Salmochelin SX via diffusion extracellular to periplasm, encoded by phoE or ompN or ompC.
- 2-Aminoethylphosphonate [extracellular space] <=> 2-Aminoethylphosphonate [periplasm]. AEP transport via diffusion extracellular to periplasm, encoded by phoE or ompN or ompC.
- D-Tagatose [extracellular space] <=> D-Tagatose [periplasm]. D Tagatose transport via diffusion extracellular to periplasm, encoded by phoE or ompN or ompC.
- Cellobiose [extracellular space] <=> Cellobiose [periplasm]. Cellobiose transport transport via diffusion extracellular to periplasm, encoded by phoE or ompF or ompN or ompC.
- Raffinose [extracellular space] <=> Raffinose [periplasm]. Raffinose transport transport via diffusion extracellular to periplasm, encoded by phoE or ompF or ompN or ompC.
- D-Glycerate 2-phosphate [extracellular space] <=> D-Glycerate 2-phosphate [periplasm]. D Glycerate 2 phosphate transport via diffusion extracellular to periplasm, encoded by phoE or ompN or ompC.
- 3 Hydroxyphenylacetic acid [extracellular space] <=> 3 Hydroxyphenylacetic acid [periplasm]. 3 hydroxyphenylacetic acid transport via diffusion extracellular to periplasm, encoded by phoE or ompF or ompN or ompC.
- Formamide [extracellular space] <=> Formamide [periplasm]. Formamide transport via diffusion extracellular to periplasm, encoded by phoE or ompN or ompC.
- D Galactosamine [extracellular space] <=> D Galactosamine [periplasm]. D Galactosamine transport transport via diffusion extracellular to periplasm, encoded by phoE or ompF or ompN or ompC.
- Salicin [extracellular space] <=> Salicin [periplasm]. Salicin transport transport via diffusion extracellular to periplasm, encoded by phoE or ompF or ompN or ompC.

Genes: phoE, ompN, ompC, ompF

Subsystem: Transport Outer Membrane Porin